EID1 (EP300 interacting inhibitor of differentiation 1)
Homo sapiens, CollecTRI

Content: signed transcription factor to target gene interactions collected from curated and text-mined resources

Targets with no sign in the literature, counted as activated by default (1):
- EGR1 (early growth response 1): NTNU curated; PMID 24619556
